# 1,1,1-Trichloroethane <=> 1,1-Dichloroethane + Hydrochloric acid
KEGG reaction R09154

Equation
1,1,1-Trichloroethane <=> 1,1-Dichloroethane + Hydrochloric acid

Compounds
Hydrochloric acid (C01327, HCl)
1,1,1-Trichloroethane (C18246, C2H3Cl3)
1,1-Dichloroethane (C18247, C2H4Cl2)

Substrate-product pairs
1,1,1-Trichloroethane / 1,1-Dichloroethane (RC02445)

Pathways
Chloroalkane and chloroalkene degradation (map00625)
Microbial metabolism in diverse environments (map01120)

Enzymes
(EC 1.97.1.-)

Comment
1,1,1-trichloroethane reductive dehalogenase
